Compound: 2,3-Ene acid
KEGG compound C11823

## Properties
Formula: C3H3O2R

## Reactions
alpha-Amino acid <=> 2,3-Ene acid + Ammonia (R06132, EC 4.3.1.10, 4.3.1.23)

## Comment
Generic compound in reaction hierarchy

## Cross-references
PubChem: 13987
ChEBI: 891
